L-arginine oxidase
KEGG ortholog K21639
EC: 1.4.3.25

Reactions catalysed:
* L-Arginine + H2O + Oxygen <=> 5-Guanidino-2-oxopentanoate + Ammonia + Hydrogen peroxide (R11604)

Pathways:
* Arginine and proline metabolism (map00330)
* Metabolic pathways (map01100)

Functional classification:
* Enzymes > 1. Oxidoreductases > 1.4  Acting on the CH-NH2 group of donors > 1.4.3  With oxygen as acceptor > 1.4.3.25  L-arginine oxidase

References:
* Gau AE et al. L-amino acid oxidases with specificity for basic L-amino acids in cyanobacteria. Z Naturforsch C 62:273-84 (2007) doi:10.1515/znc-2007-3-419
* Bockholt R et al. Partial amino acid sequence of an L-amino acid oxidase from the cyanobacterium Synechococcus PCC6301, cloning and DNA sequence analysis of the aoxA gene. Biochim Biophys Acta 1264:289-93 (1995) PMID:8547316
